Mir487b (MGI:MGI:3619424)
Organism: Mus musculus
Type: Gene Ontology causal activity model

Annotated activities:
- Mir487b acts causally upstream of or within long-term synaptic potentiation [PMID 25858512]
- Mir487b acts causally upstream of or within cellular response to phenylalanine [PMID 26822703]
- Mir487b acts causally upstream of or within sensory perception of sound [PMID 23646144]